Alkylamines (cpd22343) in ModelSEED biochemistry

formula CH5NR, charge 1; SMILES *C[NH3+]

MetaCyc Alkylamines

Formed in:
- H2O + O2 + N-Alkylglycine <=> H2O2 + Glyoxalate + Alkylamines (rxn23600, EC 1.5.3.-, 1.5.3.20)
Consumed in:
- Alkylamines + Protein-L-glutamine <=> NH3 + Protein-N5-alkylglutamines (rxn17490, EC 2.3.2.13)
- H2O + Alkylamines + 2 Cytochromes-C550-Ox <=> NH3 + 2 H+ + Aldehydes + 2 Cytochromes-C550-Red (rxn22909, EC 1.4.2.-)